# Pantothenate synthetase (panC, b0133, UniProt P31663); also called PS, Pantoate--beta-alanine ligase, Pantoate-activating enzyme

Organism: Escherichia coli K-12 MG1655
EC: 6.3.2.1
Location: Cytoplasm (Potential)
General function: Involved in catalytic activity
Specific function: Catalyzes the condensation of pantoate with beta-alanine in an ATP-dependent reaction via a pantoyl-adenylate intermediate

## Reactions
beta-Alanine + Adenosine triphosphate + (R)-pantoate + (R)-Pantoate => Adenosine monophosphate + Pyrophosphate + Hydrogen ion + Pantothenic acid

## Metabolites
(R)-Pantoate; Adenosine monophosphate; Adenosine triphosphate; beta-Alanine; Hydrogen ion; Pantothenic acid; Pyrophosphate

## Gene Ontology
Function: acid-amino acid ligase activity; catalytic activity; ligase activity; ligase activity, forming carbon-nitrogen bonds; pantoate-beta-alanine ligase activity
Process: biosynthetic process; cellular metabolic process; coenzyme biosynthetic process; coenzyme metabolic process; cofactor metabolic process; metabolic process; pantothenate biosynthetic process

## References
PMID 9278503, PMID 16738553, PMID 8837478, PMID 357689, PMID 11377204